# DUSP6 (dual specificity phosphatase 6)

Organism: Homo sapiens
Source: PhosphoSitePlus regulatory sites

Modified sites with a known effect (3):
- S159 phosphorylation: DGSCSSSsPPLPVLG | function: protein degradation | PMID 15632084
- S174 phosphorylation: LGGLRISsDSSSDIE | function: protein degradation | PMID 19106095
- S197 phosphorylation: SATDSDGsPLSNSQP | function: protein degradation | PMID 15632084

Protein type: EC 3.1.3.16; EC 3.1.3.48; Motility/polarity/chemotaxis; PHOSPHATASE; Protein phosphatase, dual-specificity
UniProt: Q16828
